Disease: Periventricular nodular heterotopia
KEGG disease H00270
Category: Congenital malformation

Periventricular nodular heterotopia (PVNH) is a malformation of neuronal migration in which a subset of neurons fails to migrate into the developing cerebral cortex and composes heterotopic nodules along the lateral ventricles.

Genes:
* (PVNH1) FLNA (filamin A)
* (PVNH2) ARFGEF2 (ARF guanine nucleotide exchange factor 2)
* (PVNH6) ERMARD (ER membrane associated RNA degradation)
* (PVNH7) NEDD4L (NEDD4 like E3 ubiquitin protein ligase)
* (PVNH8) ARF1 (ARF GTPase 1)
* (PVNH9) MAP1B (microtubule associated protein 1B)

Pathways:
* Endocytosis (hsa04144)
* Integrin signaling (hsa04518)

Networks:
* Cytoskeleton in neurons (nt06541)
* Integrin signaling (nt06548)
* Lysosome biogenesis (nt06550)

Parent group:
* Neuronal migration disorder

Classification:
* Human diseases in ICD-11 classification > 20 Developmental anomalies > Structural developmental anomalies primarily affecting one body system > Structural developmental anomalies of the nervous system > LA05  Cerebral structural developmental anomalies
* Pathway-based classification of diseases > Cellular process > nt06550  Lysosome biogenesis
* Pathway-based classification of diseases > Cellular process > nt06541  Cytoskeleton in neurons
* Pathway-based classification of diseases > Cellular process > nt06548  Integrin signaling

Cross-references:
* ICD-11: LA05.5Y
* MeSH: D054091
* OMIM: 300049 608097 615544 617201 618185 618918

References:
* Spalice A et al. Neuronal migration disorders: clinical, neuroradiologic and genetics aspects. Acta Paediatr 98:421-33 (2009) doi:10.1111/j.1651-2227.2008.01160.x
* Sarkisian MR et al. Trouble making the first move: interpreting arrested neuronal migration in the cerebral cortex. Trends Neurosci 31:54-61 (2008) doi:10.1016/j.tins.2007.11.009
* Guerrini R and Marini C. Genetic malformations of cortical development. Exp Brain Res 173:322-33 (2006) doi:10.1007/s00221-006-0501-z
* Lu J and Sheen V. Periventricular heterotopia. Epilepsy Behav 7:143-9 (2005) PMID:15996530 [PVNH1_2]
* Conti V et al. Periventricular heterotopia in 6q terminal deletion syndrome: role of the C6orf70 gene. Brain 136:3378-94 (2013) PMID:24056535 [PVNH6]
* Broix L et al. Mutations in the HECT domain of NEDD4L lead to AKT-mTOR pathway deregulation and cause periventricular nodular heterotopia. Nat Genet 48:1349-1358 (2016) PMID:27694961 [PVNH7]
* Ge X et al. Missense-depleted regions in population exomes implicate ras superfamily nucleotide-binding protein alteration in patients with brain malformation. NPJ Genom Med 1:16036 (2016) PMID:28868155 [PVNH8]
* Heinzen EL et al. De novo and inherited private variants in MAP1B in periventricular nodular heterotopia. PLoS Genet 14:e1007281 (2018) PMID:29738522 [PVNH9]
